Organism: Homo sapiens

Subunits:
Integrin alpha-V (ITGAV, UniProt P06756). The alpha-V (ITGAV) integrins are receptors for vitronectin, cytotactin, fibronectin, fibrinogen, laminin, matrix metalloproteinase-2, osteopontin, osteomodulin, prothrombin, thrombospondin and vWF. They recognize the sequence R-G-D in a wide array of ligands. In case of HIV-1 infection, the interaction with extracellular viral Tat protein seems to enhance angiogenesis in Kaposi's sarcoma lesions.
Integrin beta-6 (ITGB6, UniProt P18564). Integrin alpha-V/beta-6 is a receptor for fibronectin and cytotactin. It recognizes the sequence R-G-D in its ligands. Internalisation of integrin alpha-V/beta-6 via clathrin-mediated endocytosis promotes carcinoma cell invasion.
Transforming growth factor beta-3 (TGFB3, UniProt P10600). Involved in embryogenesis and cell differentiation.

Enzyme or complex: ITGAV-ITGB6-TGFB3 complex